MNXR120325: reaction in the MetaNetX namespace

Reaction: diphosphate (MNXM11) + AMP (MNXM728294) + an acyl-[acyl-carrier protein] (MNXM729093) = a holo-[SfmA non-ribosomal peptide synthase] (MNXM147420) + ATP (MNXM3) + a fatty acid (MNXM739618)
Not balanced or not checked.
Compounds:
- diphosphate (MNXM11; chebi:33019), HO7P2, charge -3, SMILES [H]OP(=O)([O-])OP(=O)([O-])[O-]
- AMP (MNXM728294; chebi:456215), C10H12N5O7P, charge -2, SMILES NC1=NC=NC2=C1N=CN2[C@@H]1O[C@H](COP(=O)([O-])[O-])[C@@H](O)[C@H]1O
- an acyl-[acyl-carrier protein] (MNXM729093; metacycM:ACYL-ACP), C15H24N3O9PS*3, charge -1, SMILES [*]N[C@@H](COP(=O)([O-])OCC(C)(C)[C@@H](O)C(=O)NCCC(=O)NCCSC([*])=O)C([*])=O
- a holo-[SfmA non-ribosomal peptide synthase] (MNXM147420; metacycM:Holo-SfmA-peptidyl-carrier-protein), C14H25N3O8PS*2, charge -1, SMILES [*]N[C@@H](COP(=O)([O-])OCC(C)(C)[C@@H](O)C(=O)NCCC(=O)NCCS)C([*])=O
- ATP (MNXM3; chebi:30616), C10H12N5O13P3, charge -4, SMILES NC1=NC=NC2=C1N=CN2[C@@H]1O[C@H](COP(=O)([O-])OP(=O)([O-])OP(=O)([O-])[O-])[C@@H](O)[C@H]1O
- a fatty acid (MNXM739618; metacycM:Fatty-Acids), CO2*, charge -1, SMILES [*]C(=O)[O-]
EC numbers: 6.2.1

The same reaction in each source database:
- MetaCyc RXN-16723: a fatty acid + a holo-[SfmA non-ribosomal peptide synthase] + ATP => an acyl-[SfmA non-ribosomal peptide synthase] + AMP + diphosphate
